EC 3.1.4.39: alkylglycerophosphoethanolamine phosphodiesterase (BRENDA) (part 10 of 10)
Reaction: 1-alkyl-sn-glycero-3-phosphoethanolamine + H2O = 1-alkyl-sn-glycerol 3-phosphate + ethanolamine

Specific activity (µmol/min/mg):
- biochemical and cell biological activity of hATX S48 protein measured; Homo sapiens [Haga 2008]

References:
[Haga 2008] Haga, A.; Hashimoto, K.; Tanaka, N.; Nakamura, K.T.; Deyashiki, Y. Scalable purification and characterization of the extracellular domain of human autotaxin from prokaryotic cells (2008), Protein Expr. Purif., 59, 9-17.